N-acetylneuraminate degradation in Leuconostoc citreum (strain KM20)

Class: Amino-sugar metabolism

Sub-pathway: D-fructose 6-phosphate from N-acetylneuraminate
Step 5 of 5: Glucosamine-6-phosphate deaminase, gene nagB (LCK_00258), UniProt B1MX39, EC 3.5.99.6
  alpha-D-glucosamine 6-phosphate + H2O = beta-D-fructose 6-phosphate + NH4(+) [RHEA:12172]
  Evidence for the pathway: by sequence model
